L-cysteine degradation II (MetaCyc pathway; reactions matched in BKMS-react)

1. L-cysteine = 2-aminoprop-2-enoate + sulfide
   enzyme: L-cysteine desulfidase (EC 4.4.1.28) [Escherichia coli K-12 metC; Arabidopsis thaliana LCD]; no enzyme assigned
   note: natural substrates
   ids: MetaCyc RXN-15129; BRENDA BR51144
2. 2-aminoprop-2-enoate = 2-iminopropanoate
   enzyme:  (EC SPONTANEOUS); tryptophanase (EC 4.1.99.1) [Escherichia coli K-12 tnaA]; tyrosine phenol-lyase (EC 4.1.99.2); L-serine ammonia-lyase (EC 4.3.1.17) [Homo sapiens SDS, SDSL, SRR; Mus musculus Sds, Sdsl, Srr; Saccharomyces cerevisiae S288C CHA1, SDL1, YIL168W; Escherichia coli K-12 sdaA, sdaB, tdcB, tdcG; Arabidopsis thaliana SR; Bacillus subtilis subsp. subtilis str. 168 sdaAA, sdaAB]; cysteine-S-conjugate beta-lyase (EC 4.4.1.13) [Homo sapiens KYAT1, KYAT3; Mus musculus Kyat1, Kyat3; Saccharomyces cerevisiae S288C IRC7, STR3; Escherichia coli K-12 malY, metC; Arabidopsis thaliana At3g57050; Bacillus subtilis subsp. subtilis str. 168 patB, metC]; L-cysteate sulfo-lyase (EC 4.4.1.25); L-cysteine desulfidase (EC 4.4.1.28) [Escherichia coli K-12 metC; Arabidopsis thaliana LCD]; L-cystine beta-lyase (EC 4.4.1.35) [Arabidopsis thaliana CORI3]
   note: natural substrates
   ids: MetaCyc RXN-15124; BRENDA BR50834
3. 2-iminopropanoate + H2O = pyruvate + NH3
   enzyme: 2-iminobutanoate/2-iminopropanoate deaminase (EC 3.5.99.10) [Homo sapiens RIDA; Mus musculus Rida; Escherichia coli K-12 ridA; Arabidopsis thaliana RIDA; Bacillus subtilis subsp. subtilis str. 168 ridA]; tryptophanase (EC 4.1.99.1) [Escherichia coli K-12 tnaA]; tyrosine phenol-lyase (EC 4.1.99.2); L-serine ammonia-lyase (EC 4.3.1.17) [Homo sapiens SDS, SDSL, SRR; Mus musculus Sds, Sdsl, Srr; Saccharomyces cerevisiae S288C CHA1, SDL1, YIL168W; Escherichia coli K-12 sdaA, sdaB, tdcB, tdcG; Arabidopsis thaliana SR; Bacillus subtilis subsp. subtilis str. 168 sdaAA, sdaAB]; cysteine-S-conjugate beta-lyase (EC 4.4.1.13) [Homo sapiens KYAT1, KYAT3; Mus musculus Kyat1, Kyat3; Saccharomyces cerevisiae S288C IRC7, STR3; Escherichia coli K-12 malY, metC; Arabidopsis thaliana At3g57050; Bacillus subtilis subsp. subtilis str. 168 patB, metC]; L-cysteate sulfo-lyase (EC 4.4.1.25); L-cysteine desulfidase (EC 4.4.1.28) [Escherichia coli K-12 metC; Arabidopsis thaliana LCD]; L-cystine beta-lyase (EC 4.4.1.35) [Arabidopsis thaliana CORI3]
   note: natural substrates
   ids: MetaCyc RXN-15127; BRENDA BR50835
Gene names in square brackets are Swiss-Prot proteins with that EC number.